EC 2.3.1.6: choline O-acetyltransferase (BRENDA) (part 1 of 5)
Reaction: acetyl-CoA + choline = CoA + O-acetylcholine
Class: Transferases > Acyltransferases > Transferring groups other than aminoacyl groups
Synonyms: acetyl CoA:choline-O-acetyltransferase, acetyl-CoA:choline-O-acetyltransferase, acetyltransferase, choline, cChAT, chAcT, ChAT, choline acetyl transferase, choline acetylase, choline acetyltransferase, choline-acetyltransferase, pChAT, peripheral type of choline acetyltransferase
KEGG pathways: Glycerophospholipid metabolism

Protein:
- Bos taurus, Drosophila sp. (in: flies), Gallus gallus, Homo sapiens, Rattus norvegicus, Torpedo sp., Drosophila melanogaster, Tetronarce californica, Cavia porcellus, Columba livia, Musa domestica, Oryctolagus cuniculus, Sus scrofa, Torpedo marmorata, Catfish, Loligo sp., Electrophorus electricus, Allium fistulosum, Allium tuberosum, Arachis hypogaea, Cichorium intybus, Codonopsis lanceolata, Cornus officinalis, Cuscuta japonica, Diospyros kaki, Eucommia ulmoides, Euryale ferox, Ipomoea batatas, Oenanthe siolonifera, Oryza sativa, Perilla frutescens var. acuta, Pinus densiflora, Pinus koraiensis, Polygonatum multiflorum, Saposhnikovia divaricata, Sasamorpha purpurascens, Spinacia oleracea, Ambystoma mexicanum, Ambystoma tigrinum, Pelophylax perezi, Pleurodeles waltl, Carassius auratus, Trachemys scripta elegans, Octopus vulgaris, Mus musculus, Cyprinus carpio [McGeer 1984, Chao 1980, Haubrich 1976, Patel 1991, Ostermann 1990, Raeber 1989, Cozzari 1983, Slemmon 1982, Habert 1992, Carbini 1990, Rylett 1989, Peng 1986, Slemmon 1984, Peng 1981, Froissart 1981, Ryan 1981, Su 1980, Dietz 1980, Roskoski 1975, Ryan 1979, Hersh L.B.; Peet 1977, Hersh 1978, Rowell 1976, Malthe-Sorenssen 1976, Chao 1974]
- further papers [Roskoski 1974, Rossier 1973, Schuberth 1966, Berman 1953, Potempska 1984, Khan 2000, Carbini 1993, Loureiro-Dos-Santos 2001, Quirin-Stricker 1997, Pendrak 1995, Cooke 1997, Wattanathorn 1996, Zambrzycka 2002, Haugaard 2000, Tavares 1998, Cronin 1998, Loennerberg 1995, Dobransky 2001, Wu 1995, Lian 2004, Sigle 2003, Chiocchetti 2003, Nunes-Tavares 2005, Gabrielle 2003, Kim 2005]
- further papers [Tujioka 2009, Dhanushkodi 2007, Kim 2007, Yasuhara 2007, Morona 2007, Park 2007, Tang 2008, Giraldez-Perez 2009, Lee 2007, D'Este 2008, Bellier 2007, Bohacek 2008, Santamaria 2009, Yeung 2009, Contestabile 2008, Counts 2008, Murphy 2007, Lopez 2007, Wang 2009, Ray 2009, Tateno 2009, Fujii 2009, Profita 2009, Oh 2009, Kitanishi 2013]
- further papers [Sakaue 2014, Mukaetova-Ladinska 2013, Casini 2018]
- 2 enzyme forms; Bos taurus [Malthe-Sorensson 1978]
- 3 enzyme forms; Mus musculus, Platyrrhini [Malthe-Sorenssen 1976, Faivre-Bauman 1994]
- Andrews; Paeonia suffruticosa, Paeonia suffruticosa Andrews [Kim 2007]
- B6 CBA wild type mice; Mus musculus [Sigle 2003]
- ChAT/calretinin colocalization; Xenopus laevis [Morona 2007]
- Lepidoptera: Spingidae; Manduca sexta [Clark 2005]
- Michx; Rosa laevigata, Rosa laevigata Michx [Kim 2007]
- Red.; Polygonatum sibiricum, Polygonatum sibiricum Red. [Kim 2007]
- Sprague Dawley rats; Rattus norvegicus [Burgess 2009]
- Wolf.; Wolfiporia cocos, Wolfiporia cocos Wolf. [Kim 2007]
- bulb-mite; Rhizoglyphus echinopus [Errampalli 1991]
- cockroach; Periplaneta americana [Emson 1974]
- colocalization of calbindin-D28k and calretinin with ChAT; Epidalea calamita [Morona 2007]
- goldfish; Carassius auratus [Hebb 1972]
- horseshoe crab; Limulus polyphemus [Emson 1974]
- locust; Schistocerca gregaria [Lutz 1988]
- male; Rattus norvegicus [Row 2007]
- male Wistar rats; Rattus norvegicus [Matsuo 2005, Yasuhara 2008, de Sales Santos 2010, de Freitas 2010, Sales 2010]
- nematode; Caenorhabditis elegans [Rand 1985, Carbini 1993]
- snail; Cornu aspersum [Emson 1974]
- squid; Doryteuthis opalescens, Doryteuthis pealeii [Polsky 1976a, Polsky 1976b, Husain 1973]
- two splicing variants, peripheral-type pChAT and common-type cChAT; Rattus norvegicus [Saito 2009]
- var. ansu; Prunus armeniaca [Kim 2007]
- var. ma-yuen; Coix lacryma-jobi [Kim 2007]
- chat (B2ZGJ1); Danio rerio [Joshi 2018]
- chat (B2ZGJ1) (zebrafish mutant line, bajan, in which compromised motility and fatigue result from a point mutation in the gene coding choline acetyltransferase); Danio rerio [Wang 2008]
- ChAT (P07668); Drosophila melanogaster [Liu 2016, Dey 2018]
- CHAT (P28329); Homo sapiens [Mancama 2007, Fgaier 2015, Vijayaraghavan 2013, Morey 2017, Kumar 2018, Winick-Ng 2016, Kumar 2016, Kumar 2017]
- Chat (P32738); Rattus norvegicus [Cai 2004, Govindasamy 2004, Hanada 2013, Bader 2014, Tujioka 2014]
- Chat (Q03059); Mus musculus [Cox 2019]

References:
[McGeer 1984] McGeer, P.L.; McGeer, E.G.; Peng, J.H. Choline acetyltransferase: purification and immunohistochemical localization (1984), Life Sci., 34, 2319-2336.
[Chao 1980] Chao, L.P. Choline acetyltransferase: purification and characterization (1980), J. Neurosci. Res., 5, 85-115.
[Haubrich 1976] Haubrich, D.R. Choline acetyltransferase and its inhibitors (1976), Biol. of Cholinergic Funct. (Goldberg, A. M. , Hanin, I. , eds. ), 1976, 239-266.
[Patel 1991] Patel, P.J.; Wohlfeil, E.R.; Stahl, S.S.; McLaughlin, K.A.; Hudson, R.A. Redox reactive reagents inhibiting and inactivating choline acetyltransferase (1991), Biochem. Biophys. Res. Commun., 175, 407-413.
[Ostermann 1990] Ostermann, C.; Dickmann, U.; Muley, T.; Mäder, M. Large-scale purification of choline acetyltransferase and production of highly specific antisera (1990), Eur. J. Biochem., 192, 215-218.
[Raeber 1989] Raeber, A.J.; Riggio, G.; Waser, P.G. Purification and isolation of choline acetyltransferase from the electric organ of Torpedo marmorata by affinity chromatography (1989), Eur. J. Biochem., 186, 487-492.
[Cozzari 1983] Cozzari, C.; Hartman, B.K. Choline acetyltransferase. Purification procedure and factors affecting chromatographic properties and enzyme stability (1983), J. Biol. Chem., 258, 10013-10019.
[Slemmon 1982] Slemmon, J.R.; Salvaterra, P.M.; Crawford, G.D.; Roberts, E. Purification of choline acetyltransferase from Drosophila melanogaster (1982), J. Biol. Chem., 257, 3847-3852.
[Habert 1992] Habert, E.; Birman, S.; Mallet, J. High-level synthesis and fate of acetylcholine in baculovirus-infected cells: characterization and purification of recombinant rat choline acetyltransferase (1992), J. Neurochem., 58, 1447-1453.
[Errampalli 1991] Errampalli, D.D.; Knowles, C.O. Properties of choline acetyltransferase from the bulb mite Rhizoglyphus echinopus (1991), Exp. Appl. Acarol., 12, 119-128.
[Carbini 1990] Carbini, L.; Rodriguez, G.; Hersh, L.B. Kinetic and inactivation studies of recombinant Drosophila choline acetyltransferase (1990), Brain Res. Bull., 24, 119-124.
[Rylett 1989] Rylett, R.J. Synaptosomal membrane-bound choline acetyltransferase is most sensitive to inhibition by choline mustard (1989), J. Neurochem., 52, 869-875.
[Lutz 1988] Lutz, E.M.; Lloyd, S.J.; Tyrer, N.M. Purification of choline acetyltransferase from the locust Schistocerca gregaria and production of serum antibodies to this enzyme (1988), J. Neurochem., 50, 82-89.
[Peng 1986] Peng, J.H.; McGeer, P.L.; McGeer, E.G. Membrane-bound choline acetyltransferase from human brain: purification and properties (1986), Neurochem. Res., 11, 959-971.
[Rand 1985] Rand, J.B.; Russell, R.L. Properties and partial purification of choline acetyltransferase from the nematode Caenorhabditis elegans (1985), J. Neurochem., 44, 189-200.
[Slemmon 1984] Slemmon, J.R.; Salvaterra, P.M.; Roberts, E. Molecular characterization of choline acetyltransferase from Drosophila melanogaster (1984), Neurochem. Int., 6, 519-525.
[Peng 1981] Peng, J.H.; Ma, K.; Sung, S.C. Purification of chicken brain choline acetyltransferase (1981), Neurochem. Int., 3, 377-383.
[Froissart 1981] Froissart, C.; Massarelli, R. Placental choline acetyltransferase purification and properties (1981), Adv. Behav. Biol., 25, 91-95.
[Ryan 1981] Ryan, R.L.; McClure, W.O. Inhibition by styrylpyridines of purified rat and bovine brain choline acetyltransferase (1981), Neurochem. Res., 6, 163-173.
[Su 1980] Su, Y.Y.T.; Wu, J.Y.; Lam, D.M.K. Purification and some properties of choline acetyltransferase from catfish brain (1980), J. Neurochem., 34, 438-445.
[Dietz 1980] Dietz, G.W.; Salvaterra, P.M. Purification and peptide mapping of rat brain choline acetyltransferase (1980), J. Biol. Chem., 255, 10612-10617.
[Polsky 1976a] Polsky, R.; Shuster, L. Preparation and characterization of two isozymes of choline acetyltransferase from squid head ganglia. I. Purification and properties (1976), Biochim. Biophys. Acta, 445, 25-42.
[Polsky 1976b] Polsky, R.; Shuster, L. Preparation and characterization of two isozymes of choline acetyltransferase from squid head ganglia. II. Self-association, molecular weight determinations, and studies with inactivating antisera (1976), Biochim. Biophys. Acta, 445, 43-66.
[Roskoski 1975] Roskoski, R.; Lim, C.T.; Roskoski, L.M. Human brain and placental choline acetyltransferase: purification and properties (1975), Biochemistry, 14, 5105-5110.
[Ryan 1979] Ryan, R.L.; McClure, W.O. Purification of choline acetyltransferase from rat and cow brain (1979), Biochemistry, 18, 5357-5365.
[Hersh L.B.; Peet 1977] Hersh L.B.; Peet, M. Re-evaluation of the kinetic mechanism of the choline acetyltransferase reaction (1977), J. Biol. Chem., 252, 4796-4802.
[Hersh 1978] Hersh, L.B.; Peet, M. Effect of salts on the physical and kinetic properties of human placental choline acetyltransferase (1978), J. Neurochem., 30, 1087-1093.
[Malthe-Sorensson 1978] Malthe-Sorensson, D.; Lea, T.; Fonnum, F.; Eskeland, T. Molecular characterization of choline acetyltransferase from bovine brain caudate nucleus and some immunological properties of the highly purified enzyme (1978), J. Neurochem., 30, 35-46.
[Rowell 1976] Rowell, P.P.; Chiou, C.Y. Inhibition of choline acetyltransferase by tertiary alkylaminoethyl esters (1976), Biochem. Pharmacol., 25, 1093-1099.
[Malthe-Sorenssen 1976] Malthe-Sorenssen, D. Molecular properties of choline acetyltransferase from different species investigated by isoelectric focusing and ion exchange adsorption (1976), J. Neurochem., 26, 861-865.
[Chao 1974] Chao, L.P.; Wolfgram, F. Activation, inhibition and aggregation of choline acetyltransferase (EC 2-3-1-6) (1974), J. Neurochem., 23, 697-701.
[Emson 1974] Emson, P.C.; Malthe-Soerenssen, D.; Fonnum, F. Purification and properties of choline acetyltransferase from the nervous system of different invertebrates (1974), J. Neurochem., 22, 1089-1098.
[Roskoski 1974] Roskoski, R. Choline acetyltransferase. Inhibition by thiol reagents (1974), J. Biol. Chem., 249, 2156-2159.
[Rossier 1973] Rossier, J.; Bauman, A.; Benda, P. Improved purification of rat brain choline acetyltransferase by using an immunoabsorbent (1973), FEBS Lett., 32, 231-234.
[Husain 1973] Husain, S.S.; Mautner, H.G. The purification of choline acetyltransferase of squid-head ganglia (1973), Proc. Natl. Acad. Sci. USA, 70, 3749-3753.
[Hebb 1972] Hebb, C.; Stephens, T.C.; Smith, M.W. Effect of environmental temperature on the kinetic properties of goldfish brain choline acetyltransferase (1972), Biochem. J., 129, 1013-1021.
[Schuberth 1966] Schuberth, J. Choline acetyltransferase. Purification and effect of salts on the mechanism of the enzyme-catalyzed reaction (1966), Biochim. Biophys. Acta, 122, 470-481.
[Berman 1953] Berman, R.; Wilson, I.B.; Nachmansohn, D. Choline acetylase specificity in relation to biological function (1953), Biochim. Biophys. Acta, 12, 315-324.
[Potempska 1984] Potempska, A.; Loo, Y.H.; Wisniewski, M.M. On the possible mechanism of phenylacetate neurotoxicity: inhibition of choline acetyltransferase by phenylacetyl-CoA (1984), J. Neurochem., 42, 1499-1501.
[Khan 2000] Khan, W.A.; Dechkovskaia, A.M.; Herrick, E.A.; Jones, K.H.; Abou-Donia, M.B. Acute sarin exposure causes differential regulation of choline acetyltransferase, acetylcholinesterase, and acetylcholine receptors in the central nervous system of the rat (2000), Toxicol. Sci., 57, 112-120.
[Carbini 1993] Carbini, L.A.; Hersh, L.B. Functional analysis of conserved histidines in choline acetyltransferase by site-directed mutagenesis (1993), J. Neurochem., 61, 247-253.
[Loureiro-Dos-Santos 2001] Loureiro-Dos-Santos, N.E.; Reis, R.A.M.; Kubrusly, R.C.C.; De Almeida, O.M.M.S.; Gardino, P.F.; De Mello, M.C.F.; De Mello, F.G. Inhibition of choline acetyltransferase by excitatory amino acids as a possible mechanism for cholinergic dysfunction in the central nervous system (2001), J. Neurochem., 77, 1136-1144.
[Quirin-Stricker 1997] Quirin-Stricker, C.; Mauvais, C.; Schmitt, M. Transcriptional activation of human choline acetyltransferase by AP2- and NGF-induced factors (1997), Mol. Brain Res., 49, 165-174.
[Pendrak 1995] Pendrak, K.; Lin, T.; Stone, R.A. Ciliary ganglion choline acetyltransferase activity in avian macrophthalmos (1995), Exp. Eye Res., 60, 237-243.
[Cooke 1997] Cooke, L.J.; Rylett, R.J. Inhibitors of serine/threonine phosphatases increase membrane-bound choline acetyltransferase activity and enhance acetylcholine synthesis (1997), Brain Res., 751, 232-238.
[Wattanathorn 1996] Wattanathorn, J.; Kotchabhakdi, N.; Casalotti, S.O.; Baldwin, B.A.; Govitrapong, P. Ethanol alone or with dexamethasone alters the kinetics of choline acetyltransferase (1996), Eur. J. Pharmacol., 313, 69-72.
[Zambrzycka 2002] Zambrzycka, A.; Alberghina, M.; Strosznajder, J.B. Effects of aging and amyloid-b peptides on choline acetyltransferase activity in rat brain (2002), Neurochem. Res., 27, 277-281.
[Faivre-Bauman 1994] Faivre-Bauman, A.; Loudes, C.; Neveu, I.; Naveilhan, P.; Vantini, G.; Epelbaum, J.; Onteniente, B. Decreased choline acetyltransferase activity in nerve growth factor-transgenic mice during brain development (1994), Neuroscience, 62, 333-336.
[Haugaard 2000] Haugaard, N.; Levin, R.M. Regulation of the activity of choline acetyl transferase by lipoic acid (2000), Mol. Cell. Biochem., 213, 61-63.
[Tavares 1998] Tavares, N.N.; Hasson-Voloch, A. Choline acetyltransferase from the electric organ of Electrophorus electricus (L.)-physicochemical characterization and immunochemical identification (1998), Z. Naturforsch. C, 53, 407-415.
[Cronin 1998] Cronin, C.N. Redesign of choline acetyltransferase specificity by protein engineering (1998), J. Biol. Chem., 273, 24465-24469.
[Loennerberg 1995] Loennerberg, P.; Lendahl, U.; Funakoshi, H.; Aerhlund-Richter, L.; Persson, H.; Ibanez, C.F. Regulatory region in choline acetyltransferase gene directs developmental and tissue-specific expression in transgenic mice (1995), Proc. Natl. Acad. Sci. USA, 92, 4046-4050.
[Dobransky 2001] Dobransky, T.; Davis, W.L.; Rylett, R.J. Functional characterization of phosphorylation of 69-kDa human choline acetyltransferase at serine 440 by protein kinase C (2001), J. Biol. Chem., 276, 22244-22250.
[Wu 1995] Wu, D.; Hersh, L.B. Identification of an active site arginine in rat choline acetyltransferase by alanine scanning mutagenesis (1995), J. Biol. Chem., 270, 29111-29116.
[Lian 2004] Lian, W.; Gu, Y.; Pedersen, B.; Kukar, T.; Govindasamy, L.; Agbandje-McKenna, M.; Jin, S.; McKenna, R.; Wu, D. Crystallization and preliminary X-ray crystallographic studies on recombinant rat choline acetyltransferase (2004), Acta Crystallogr. Sect. D, 60, 374-375.
[Sigle 2003] Sigle, J.P.; Zander, J.; Ehret, A.; Honegger, J.; Jackisch, R.; Feuerstein, T.J. High potassium-induced activation of choline-acetyltransferase in human neocortex: implications and species differences (2003), Brain Res. Bull., 60, 255-262.
[Chiocchetti 2003] Chiocchetti, R.; Poole, D.P.; Kimura, H.; Aimi, Y.; Robbins, H.L.; Castelucci, P.; Furness, J.B. Evidence that two forms of choline acetyltransferase are differentially expressed in subclasses of enteric neurons (2003), Cell Tissue Res., 311, 11-22.
[Clark 2005] Clark, J.; Meisner, S.; Torkkeli, P.H. Immunocytochemical localization of choline acetyltransferase and muscarinic ACh receptors in the antenna during development of the sphinx moth Manduca sexta (2005), Cell Tissue Res., 320, 163-173.
[Cai 2004] Cai, Y.; Cronin, C.N.; Engel, A.G.; Ohno, K.; Hersh, L.B.; Rodgers, D.W. Choline acetyltransferase structure reveals distribution of mutations that cause motor disorders (2004), EMBO J., 23, 2047-2058.
[Govindasamy 2004] Govindasamy, L.; Pedersen, B.; Lian, W.; Kukar, T.; Gu, Y.; Jin, S.; Agbandje-McKenna, M.; Wu, D.; McKenna, R. Structural insights and functional implications of choline acetyltransferase (2004), J. Struct. Biol., 148, 226-235.
[Nunes-Tavares 2005] Nunes-Tavares, N.; Valverde, R.H.; Araujo, G.M.; Hasson-Voloch, A. Toxicity induced by Hg2+ on choline acetyltransferase activity from E. electricus (L.) electrocytes: the protective effect of 2,3 dimercapto-propanol (BAL) (2005), Med. Sci. Monit., 11, BR100-105.
[Matsuo 2005] Matsuo, A.; Bellier, J.P.; Hisano, T.; Aimi, Y.; Yasuhara, O.; Tooyama, I.; Saito, N.; Kimura, H. Rat choline acetyltransferase of the peripheral type differs from that of the common type in intracellular translocation (2005), Neurochem. Int., 46, 423-433.
[Gabrielle 2003] Gabrielle, P.; Jeana, M.; Lorenza, E.C. Cytosolic choline acetyltransferase binds specifically to cholinergic plasma membrane of rat brain synaptosomes to generate membrane-bound enzyme (2003), Neurochem. Res., 28, 543-549.
[Kim 2005] Kim, A.R.; Doherty-Kirby, A.; Lajoie, G.; Rylett, R.J.; Shilton, B.H. Two methods for large-scale purification of recombinant human choline acetyltransferase (2005), Protein Expr. Purif., 40, 107-117.
[Mancama 2007] Mancama, D.; Mata, I.; Kerwin, R.W.; Arranz, M.J. Choline acetyltransferase variants and their influence in schizophrenia and olanzapine response (2007), Am. J. Med. Genet. B Neuropsychiatr. Genet., 144B, 849-853.
[Tujioka 2009] Tujioka, K.; Shi, X.; Ohsumi, M.; Tuchiya, T.; Hayase, K.; Uchida, T.; Ikeda, S.; Morishita, A.; Yokogoshi, H. Effect of quantity and quality of dietary protein on choline acetyltransferase and nerve growth factor, and their mRNAs in the cerebral cortex and hippocampus of rats (2009), Amino Acids, 36, 13-19.
[Row 2007] Row, B.W.; Kheirandish, L.; Cheng, Y.; Rowell, P.P.; Gozal, D. Impaired spatial working memory and altered choline acetyltransferase (CHAT) immunoreactivity and nicotinic receptor binding in rats exposed to intermittent hypoxia during sleep (2007), Behav. Brain Res., 177, 308-314.
[Dhanushkodi 2007] Dhanushkodi, A.; Bindu, B.; Raju, T.R.; Kutty, B.M. Exposure to enriched environment improves spatial learning performances and enhances cell density but not choline acetyltransferase activity in the hippocampus of ventral subicular-lesioned rats (2007), Behav. Neurosci., 121, 491-500.
[Kim 2007] Kim, M.J.; Choi, S.J.; Kim, H.K.; Kim, C.J.; Hong, B.; Kim, Y.J.; Shin, D.H. Activation effects of Allium tuberosum Rottl. on choline acetyltransferase (2007), Biosci. Biotechnol. Biochem., 71, 226-230.
[Yasuhara 2007] Yasuhara, O.; Aimi, Y.; Shibano, A.; Kimura, H. Primary sensory neurons containing choline acetyltransferase of the peripheral type in the rat trigeminal ganglion and their relation to neuropeptides-, calbindin- and nitric oxide synthase-containing cells (2007), Brain Res., 1141, 92-98.
[Morona 2007] Morona, R.; Moreno, N.; Lopez, J.M.; Gonzalez, A. Comparative analysis of calbindin D-28K and calretinin in the retina of anuran and urodele amphibians: Colocalization with choline acetyltransferase and tyrosine hydroxylase (2007), Brain Res., 1182, 34-49.
[Park 2007] Park, H.D.; Park, K.U.; Kim, K.W.; Song, J.; Chang, H.E.; Heo, S.R.; Lee, H.J.; Kim, J.Q. Real-time multiplex PCR assay for genotyping of three apolipoprotein E alleles and two choline acetyltransferase alleles with three hybridization probes (2007), Clin. Chem. Lab. Med., 45, 346-350.
[Tang 2008] Tang, M.; Rao, D.; Ma, C.; Guo, Y.; Han, H.; Ling, K.; Ling, Y. Evaluation of choline acetyltransferase gene polymorphism (2384 G/A) in Alzheimers disease and mild cognitive impairment (2008), Dement. Geriatr. Cogn. Disord., 26, 9-14.
[Giraldez-Perez 2009] Giraldez-Perez, R.M.; Gaytan, S.P.; Torres, B.; Pasaro, R. Co-localization of nitric oxide synthase and choline acetyltransferase in the brain of the goldfish (Carassius auratus) (2009), J. Chem. Neuroanat., 37, 1-17.
[Lee 2007] Lee, E.J.; Merwine, D.K.; Padilla, M.; Grzywacz, N.M. Choline acetyltransferase-immunoreactive neurons in the retina of normal and dark-reared turtle (2007), J. Comp. Neurol., 503, 768-778.
[Yasuhara 2008] Yasuhara, O.; Aimi, Y.; Matsuo, A.; Kimura, H. Distribution of a splice variant of choline acetyltransferase in the trigeminal ganglion and brainstem of the rat: comparison with calcitonin gene-related peptide and substance P (2008), J. Comp. Neurol., 509, 436-448.
[D'Este 2008] D'Este, L.; Kimura, S.; Casini, A.; Matsuo, A.; Bellier, J.P.; Kimura, H.; Renda, T.G. First visualization of cholinergic cells and fibers by immunohistochemistry for choline acetyltransferase of the common type in the optic lobe and peduncle complex of Octopus vulgaris (2008), J. Comp. Neurol., 509, 566-579.
[Bellier 2007] Bellier, J.P.; Kimura, H. Acetylcholine synthesis by choline acetyltransferase of a peripheral type as demonstrated in adult rat dorsal root ganglion (2007), J. Neurochem., 101, 1607-1618.
[Bohacek 2008] Bohacek, J.; Bearl, A.M.; Daniel, J.M. Long-term ovarian hormone deprivation alters the ability of subsequent oestradiol replacement to regulate choline acetyltransferase protein levels in the hippocampus and prefrontal cortex of middle-aged rats (2008), J. Neuroendocrinol., 20, 1023-1027.
[Wang 2008] Wang, M.; Wen, H.; Brehm, P. Function of neuromuscular synapses in the zebrafish choline-acetyltransferase mutant bajan (2008), J. Neurophysiol., 100, 1995-2004.
[Santamaria 2009] Santamaria, J.; Khalfallah, O.; Sauty, C.; Brunet, I.; Sibieude, M.; Mallet, J.; Berrard, S.; Lecomte, M.J. Silencing of choline acetyltransferase expression by lentivirus-mediated RNA interference in cultured cells and in the adult rodent brain (2009), J. Neurosci. Res., 87, 532-544.
[Yeung 2009] Yeung, W.L.; Lam, C.W.; Fung, L.W.; Hon, K.L.; Ng, P.C. Severe congenital myasthenia gravis of the presynaptic type with choline acetyltransferase mutation in a Chinese infant with respiratory failure (2009), Neonatology, 95, 183-186.
[Contestabile 2008] Contestabile, A.; Ciani, E.; Contestabile, A. The place of choline acetyltransferase activity measurement in the "cholinergic hypothesis" of neurodegenerative diseases (2008), Neurochem. Res., 33, 318-327.
[Counts 2008] Counts, S.E.; He, B.; Che, S.; Ginsberg, S.D.; Mufson, E.J. Galanin hyperinnervation upregulates choline acetyltransferase expression in cholinergic basal forebrain neurons in Alzheimers disease (2008), Neurodegener. Dis., 5, 228-231.
[Murphy 2007] Murphy, E.M.; Defontgalland, D.; Costa, M.; Brookes, S.J.; Wattchow, D.A. Quantification of subclasses of human colonic myenteric neurons by immunoreactivity to Hu, choline acetyltransferase and nitric oxide synthase (2007), Neurogastroenterol. Motil., 19, 126-134.
[Lopez 2007] Lopez, J.M.; Morona, R.; Moreno, N.; Dominguez, L.; Gonzalez, A. Origins of spinal cholinergic pathways in amphibians demonstrated by retrograde transport and choline acetyltransferase immunohistochemistry (2007), Neurosci. Lett., 425, 73-77.
[Wang 2009] Wang, H.; Wang, R.; Zhao, Z.; Ji, Z.; Xu, S.; Holscher, C.; Sheng, S. Coexistences of insulin signaling-related proteins and choline acetyltransferase in neurons (2009), Brain Res., 1249, 237-243.
[Ray 2009] Ray, B.; Simon, J.R.; Lahiri, D.K. Determination of high-affinity choline uptake (HACU) and choline acetyltransferase (ChAT) activity in the same population of cultured cells (2009), Brain Res., 1297, 160-168.
[de Sales Santos 2010] de Sales Santos, I.M.; Feitosa, C.M.; de Freitas, R.M. Pilocarpine-induced seizures produce alterations on choline acetyltransferase and acetylcholinesterase activities and deficit memory in rats (2010), Cell. Mol. Neurobiol., 30, 569-575.
[Tateno 2009] Tateno, M.; Kato, S.; Sakurai, T.; Nukina, N.; Takahashi, R.; Araki, T. Mutant SOD1 impairs axonal transport of choline acetyltransferase and acetylcholine release by sequestering KAP3 (2009), Hum. Mol. Genet., 18, 942-955.
[Saito 2009] Saito, A.; Sato, T.; Okano, H.; Toyoda, K.; Bamba, H.; Kimura, S.; Bellier, J.P.; Matsuo, A.; Kimura, H.; Hisa, Y.; Tooyama, I. Axotomy alters alternative splicing of choline acetyltransferase in the rat dorsal motor nucleus of the vagus nerve (2009), J. Comp. Neurol., 513, 237-248.
[Fujii 2009] Fujii, T.; Masai, M.; Misawa, H.; Okuda, T.; Takada-Takatori, Y.; Moriwaki, Y.; Haga, T.; Kawashima, K. Acetylcholine synthesis and release in NIH3T3 cells coexpressing the high-affinity choline transporter and choline acetyltransferase (2009), J. Neurosci. Res., 87, 3024-3032.
[Burgess 2009] Burgess, A.; Saini, S.; Weng, Y.Q.; Aubert, I. Stimulation of choline acetyltransferase by C3d, a neural cell adhesion molecule ligand (2009), J. Neurosci. Res., 87, 609-616.
[Profita 2009] Profita, M.; Bonanno, A.; Siena, L.; Bruno, A.; Ferraro, M.; Montalbano, A.M.; Albano, G.D.; Riccobono, L.; Casarosa, P.; Pieper, M.P.; Gjomarkaj, M. Smoke, choline acetyltransferase, muscarinic receptors, and fibroblast proliferation in chronic obstructive pulmonary disease (2009), J. Pharmacol. Exp. Ther., 329, 753-763.
[de Freitas 2010] de Freitas, R.M. Lipoic acid increases hippocampal choline acetyltransferase and acetylcholinesterase activities and improvement memory in epileptic rats (2010), Neurochem. Res., 35, 162-170.
[Oh 2009] Oh, J.H.; Choi, B.J.; Chang, M.S.; Park, S.K. Nelumbo nucifera semen extract improves memory in rats with scopolamine-induced amnesia through the induction of choline acetyltransferase expression (2009), Neurosci. Lett., 461, 41-44.
[Sales 2010] Sales, I.M.; Freitas, R.L.; Saldanha, G.B.; Souza, G.F.; Freitas, R.M. Choline acetyltransferase and acetylcholinesterase activities are reduced in rat striatum and frontal cortex after pilocarpine-induced seizures (2010), Neurosci. Lett., 469, 81-83.
[Kitanishi 2013] Kitanishi, T.; Aimi, Y.; Kitano, H.; Suzuki, M.; Kimura, H.; Saito, A.; Shimizu, T.; Tooyama, I. Distinct localization of peripheral and central types of choline acetyltransferase in the rat cochlea (2013), Acta Histochem. Cytochem., 46, 145-152.
[Sakaue 2014] Sakaue, Y.; Bellier, J.P.; Kimura, S.; DEste, L.; Takeuchi, Y.; Kimura, H. Immunohistochemical localization of two types of choline acetyltransferase in neurons and sensory cells of the octopus arm (2014), Brain Struct. Funct., 219, 323-341.
[Hanada 2013] Hanada, K.; Kishimoto, S.; Bellier, J.; Kimura, H. Peripheral choline acetyltransferase in rat skin demonstrated by immunohistochemistry (2013), Cell Tissue Res., 351, 497-510.
[Fgaier 2015] Fgaier, H.; Mustafa, I.H.; Awad, A.A.; Elkamel, A. Modeling the interaction between beta-amyloid aggregates and choline acetyltransferase activity and its relation with cholinergic dysfunction through two-enzyme/two-compartment model (2015), Comput. Math. Methods Med., 2015, 923762.
[Bader 2014] Bader, S.; Klein, J.; Diener, M. Choline acetyltransferase and organic cation transporters are responsible for synthesis and propionate-induced release of acetylcholine in colon epithelium (2014), Eur. J. Pharmacol., 733, 23-33.
[Mukaetova-Ladinska 2013] Mukaetova-Ladinska, E.; Andras, A.; Milne, J.; Abdel-All, Z.; Borr, I.; Jaros, E.; Perry, R.; Honer, W.; Cleghorn, A.; Doherty, J.; Mcintosh, G.; Perry, E.; Kalaria, R.; Mckeith, I. Synaptic proteins and choline acetyltransferase loss in visual cortex in dementia with Lewy Bodies (2013), J. Neuropathol. Exp. Neurol., 72, 53-60.
[Tujioka 2014] Tujioka, K.; Thanapreedawat, P.; Yamada, T.; Yokogoshi, H.; Horie, K.; Kim, M.; Tsutsui, K.; Hayase, K. Effect of dietary gamma-aminobutyric acid on the nerve growth factor and the choline acetyltransferase in the cerebral cortex and hippocampus of ovariectomized female rats (2014), J. Nutr. Sci. Vitaminol., 60, 60-65.
[Vijayaraghavan 2013] Vijayaraghavan, S.; Karami, A.; Aeinehband, S.; Behbahani, H.; Grandien, A.; Nilsson, B.; Ekdahl, K.N.; Lindblom, R.P.; Piehl, F.; Darreh-Shori, T. Regulated extracellular choline acetyltransferase activity - the plausible missing link of the distant action of acetylcholine in the cholinergic anti-inflammatory pathway (2013), PLoS ONE, 8, e65936.
[Casini 2018] Casini, A.; Vaccaro, R.; Toni, M.; Cioni, C. Distribution of choline acetyltransferase (ChAT) immunoreactivity in the brain of the teleost Cyprinus carpio (2018), Eur. J. Histochem., 62, 2932 .
[Morey 2017] Morey, T.; Winick-Ng, W.; Seah, C.; Jane Rylett, R. Chaperone-mediated regulation of choline acetyltransferase protein stability and activity by HSC/HSP70, HSP90, and p97/VCP (2017), Front. Mol. Neurosci., 10, 415 .
[Kumar 2018] Kumar, A.; Lana, E.; Kumar, R.; Lithner, C.U.; Darreh-Shori, T. Soluble Abeta42 acts as allosteric activator of the core cholinergic enzyme choline acetyltransferase (2018), Front. Mol. Neurosci., 11, 327 .
[Joshi 2018] Joshi, S.; Virdi, S.; Etard, C.; Geisler, R.; Straehle, U. Mutation of a serine near the catalytic site of the choline acetyltransferase a gene almost completely abolishes motility of the zebrafish embryo (2018), PLoS ONE, 13, e0207747 .
[Winick-Ng 2016] Winick-Ng, W.; Caetano, F.A.; Winick-Ng, J.; Morey, T.M.; Heit, B.; Rylett, R.J. 82-kDa choline acetyltransferase and SATB1 localize to beta-amyloid induced matrix attachment regions (2016), Sci. Rep., 6, 23914 .
[Kumar 2016] Kumar, R.; Langstroem, B.; Darreh-Shori, T. Novel ligands of Choline acetyltransferase designed by in silico molecular docking, hologram QSAR and lead optimization (2016), Sci. Rep., 6, 31247 .
[Liu 2016] Liu, B.; Bossing, T. Single neuron transcriptomics identify SRSF/SR protein B52 as a regulator of axon growth and choline acetyltransferase splicing (2016), Sci. Rep., 6, 34952 .
[Kumar 2017] Kumar, R.; Kumar, A.; Langstroem, B.; Darreh-Shori, T. Discovery of novel choline acetyltransferase inhibitors using structure-based virtual screening (2017), Sci. Rep., 7, 16287 .
[Dey 2018] Dey, S.; Ray, K. Cholinergic activity is essential for maintaining the anterograde transport of choline acetyltransferase in Drosophila (2018), Sci. Rep., 8, 8028 .
[Cox 2019] Cox, M.; Duncan, G.; Lin, G.; Steinberg, B.; Yu, L.; Brenner, D.; Buckler, L.; Elia, A.; Wakeham, A.; Nieman, B.; Dominguez-Brauer, C.; Elford, A.; Gill, K.; Kubli, S.; Haight, J.; Berger, T.; Ohashi, P.; Tracey, K.; Olofsson, P.; Mak, T. Choline acetyltransferase expressing T cells are required to control chronic viral infection (2019), Science, 363, 639-644 .